A biochemical reaction

Equation
ATP + (R)-Pantoate <=> ADP + (R)-4-Phosphopantoate

Compounds
* ATP (C00002, C10H16N5O13P3)
* ADP (C00008, C10H15N5O10P2)
* (R)-Pantoate (C00522, C6H12O4)
* (R)-4-Phosphopantoate (C18911, C6H13O7P)

Substrate-product pairs
* ATP / ADP (RC00002)
* (R)-Pantoate / (R)-4-Phosphopantoate (RC00017)

Pathways
* Pantothenate and CoA biosynthesis (map00770)
* Metabolic pathways (map01100)
* Biosynthesis of cofactors (map01240)

Modules
* Coenzyme A biosynthesis, archaea, 2-oxoisovalerate => 4-phosphopantoate => CoA (M00914)

The reaction described above: ATP:(R)-pantoate 4-phosphotransferase
KEGG reaction R09378

Enzymes
* pantoate kinase (EC 2.7.1.169)

Orthologs
* pantoate kinase (pok, K06982)

Cross-references
* RHEA: 28249
